Kinetic measurements of one enzymatic reaction
Arabidopsis thaliana: guanylate kinase (EC 2.7.4.8), GK-1 (P93757). Source: Cloning of the guanylate kinase homologues AGK-1 and AGK-2 from Arabidopsis thaliana and characterization of AGK-1 (PMID 10632732).
  forward direction; concentration(GMP) 0.002 M, specific enz. activity 3.667e-07 mol s^-1 g^-1, concentration(GTP) 0.002 M

Reaction: GTP + GMP <-> 2 GDP (SABIO-RK)